Kinetic measurements of one enzymatic reaction
Vitis vinifera: trans-resveratrol di-O-methyltransferase (EC 2.1.1.240), ROMT (B6VJS4). Source: A stress-inducible resveratrol O-methyltransferase involved in the biosynthesis of pterostilbene in grapevine (PMID 18799660).
  forward direction; tissue leaf; rate law Michaelis-Menten; recombinant; specific enz. activity 1.097e-06 ± 1.08e-07 katal g^-1, kcat/Km(5,4'-Dihydroxy-3-O-methoxystilbene) 6142 ± 325 M^-1 s^-1, Km(5,4'-Dihydroxy-3-O-methoxystilbene) 1.4e-05 ± 3e-06 M, concentration(5,4'-Dihydroxy-3-O-methoxystilbene) 5e-06 to 0.001 M, concentration(S-Adenosyl-L-methionine) 3.5e-05 M, kcat 0.086 ± 0.009 s^-1

Reaction: S-Adenosyl-L-methionine + 5,4'-Dihydroxy-3-O-methoxystilbene <-> S-Adenosyl-L-homocysteine + Pterostilbene (SABIO-RK)